Reaction: 3-oxododecanoyl-acp + CO2 + acyl carrier protein = Decanoyl acyl carrier protein + carboxyacetyl-[acyl-carrier protein]
Not balanced or not checked.
Compounds:
- 3-oxododecanoyl-acp (MNXM1091921; biggM:3oxddACP)
- CO2 (MNXM13; chebi:16526), CO2, charge 0, SMILES O=C=O
- acyl carrier protein (named as in the source reaction)
- Decanoyl acyl carrier protein (MNXM1092833; biggM:decACP)
- carboxyacetyl-[acyl-carrier protein] (MNXM731937; chebi:17330), C3H3O3S*, charge 0, SMILES [*]SC(=O)CC(=O)O

The same reaction in each source database:
- BiGG: Acyl carrier protein + CO2 CO2 + 3-oxododecanoyl-acp = H+ + Malonyl-[acyl-carrier protein] + Decanoyl acyl carrier protein C10H19OX

Names: Decanoyl-[acyl-carrier protein]:malonyl-[acyl-carrier-protein] C-acyltransferase

Source identifiers: BiGG MCMAT5m
MetaNetX MNXR159566
